Phosphatidylethanolamine biosynthesis in Legionella pneumophila (strain Paris)

Class: Phospholipid metabolism

Sub-pathway: phosphatidylethanolamine from CDP-diacylglycerol
Step 2 of 2: Phosphatidylserine decarboxylase proenzyme, gene psd (lpp3046), UniProt Q5X0Q0, EC 4.1.1.65
  a 1,2-diacyl-sn-glycero-3-phospho-L-serine + H(+) = a 1,2-diacyl-sn-glycero-3-phosphoethanolamine + CO2 [RHEA:20828]
  Cofactors: pyruvate
  Location: Cell membrane; Peripheral membrane protein
  Evidence for the pathway: by sequence model
